Slc6a9
Organism: Mus musculus
Protein name: Sodium- and chloride-dependent glycine transporter 1

Ligands in cell-cell communication lists:
Gly (made or released through Shmt1+Shmt2+Slc32a1): listed by NeuronChatDB; Neurotransmitter
Glycine: listed by MEBOCOST; metabolite transporter